Organism: Mus musculus
Source: CORUM 5.0

Subunits:
1. Creb1
2. Foxo1

Complex: FOXO1-CREB1 complex